4,6-diamino-5-N-formamidopyrimidine
Sus scrofa, Comparative Toxicogenomics Database, MeSH C039544

Effects on cell and tissue processes:
- [deoxynivalenol affects regulation of cellular metabolic process] which results in increased abundance of 4,6-diamino-5-N-formamidopyrimidine, in Intestinal Mucosa, Cell Line (PMID 35307453)
